Pathway figure: HOXA5 confers tamoxifen resistance via the PI3K/AKT signaling pathway in ER-positive breast cancer
Paper: HOXA5 confers tamoxifen resistance via the PI3K/AKT signaling pathway in ER-positive breast cancer. Clara Yuri Kim, et al. J Cancer. 2021;12(15):4626-4637. PMC8210559, F5
Possible Homo sapiens genes, matched automatically to the figure's text: SOX2, NANOG, EZH2, SUZ12, EED, HOXA5, CDH1, CDH2, ZEB1
Possible Mus musculus genes, matched automatically to the figure's text: Sox2, Nanog, Ezh2, Suz12, Eed, Hoxa5, Cdh1, Cdh2, Zeb1

Caption: A schematic model showing the potential role of HOXA5 in the tumorigenesis of breast cancer. In MCF7 breast cancer cells, the PRC2 complex leads to repressive histone modifications such as H3K27me3 at the putative promoter of HOXA5, resulting in gene expression inhibition. This leads to apoptosis (p53 and p21 expression), epithelial phenotype (E-cadherin expression), and reduced breast cancer stem cell formation (decreased stemness marker expression). On the contrary, in TAMR cells, histone demethylases remove H3K27me3 marks at the HOXA5 putative promoter region. This leads to diminished apoptosis (inhibition of p53 and p21 expression), mesenchymal phenotype (N-cadherin and ZEB1 expression), and enhanced breast cancer stem cell formation (increased stemness marker expression).
